MNXR167309: reaction in the MetaNetX namespace

Reaction: a 1-acyl-2-(9Z,12Z)-octadecadienoyl-sn-glycero-3-phosphate + CoA = a 1-acyl-sn-glycero-3-phosphate + (9Z,12Z)-octadecadienoyl-CoA
Not balanced or not checked.
Compounds:
- a 1-acyl-2-(9Z,12Z)-octadecadienoyl-sn-glycero-3-phosphate (MNXM150006; chebi:74920), C22H36O8P*, charge -2, SMILES [*]C(=O)OC[C@H](COP(=O)([O-])[O-])OC(=O)CCCCCCC/C=C\C/C=C\CCCCC
- CoA (MNXM727276; chebi:57287), C21H32N7O16P3S, charge -4, SMILES CC(C)(COP(=O)([O-])OP(=O)([O-])OC[C@H]1O[C@@H](N2C=NC3=C2N=CN=C3N)[C@H](O)[C@@H]1OP(=O)([O-])[O-])[C@@H](O)C(=O)NCCC(=O)NCCS
- a 1-acyl-sn-glycero-3-phosphate (MNXM728506; chebi:57970), C4H6O7P*, charge -2, SMILES [*]C(=O)OC[C@@H](O)COP(=O)([O-])[O-]
- (9Z,12Z)-octadecadienoyl-CoA (MNXM735506; chebi:57383), C39H62N7O17P3S, charge -4, SMILES CCCCC/C=C\C/C=C\CCCCCCCC(=O)SCCNC(=O)CCNC(=O)[C@H](O)C(C)(C)COP(=O)([O-])OP(=O)([O-])OC[C@H]1O[C@@H](N2C=NC3=C2N=CN=C3N)[C@H](O)[C@@H]1OP(=O)([O-])[O-]

The same reaction in each source database:
- Rhea 37435: a 1-acyl-sn-glycero-3-phosphate + (9Z,12Z)-octadecadienoyl-CoA = a 1-acyl-2-(9Z,12Z)-octadecadienoyl-sn-glycero-3-phosphate + CoA
